Reaction: dioleoyl phosphatidic acid (MNXM1108287) + ADP (MNXM40333) = H(+) (MNXM1) + ATP (MNXM3) + 1,2-di-(9Z-octadecenoyl)-sn-glycerol (MNXM741599)
Mass and charge balanced.

The same reaction in each source database:
- SABIO-RK: ATP + sn-1,2-Dioleoylglycerol = ADP + Dioleoyl phosphatidic acid

Names: diacylglycerol kinase (ATP)
EC numbers: 2.7.1.107 (diacylglycerol kinase (ATP))
Source identifiers: SABIO-RK 12768
MetaNetX MNXR127550
